Organism: Homo sapiens
Source: CellChatDB v2

Ligand -> receptor pairs (+ joins subunits):
EDN1 -> EDNRA (secreted signaling; KEGG: hsa04080)
EDN2 -> EDNRA (secreted signaling; KEGG: hsa04080)
EDN3 -> EDNRA (secreted signaling; KEGG: hsa04080)
EDN1 -> EDNRB (secreted signaling; KEGG: hsa04080)
EDN2 -> EDNRB (secreted signaling; KEGG: hsa04080)
EDN3 -> EDNRB (secreted signaling; KEGG: hsa04080)

Ligand-side genes: EDN1 (Endothelin-1); EDN2 (Endothelin-2); EDN3 (Endothelin-3)
Receptor genes: EDNRA (Endothelin-1 receptor); EDNRB (Endothelin receptor type B)

Signalling family: EDN signalling